Type: protein
Organism: Homo sapiens

Curated causal relations that act on it:
- IFNG (Interferon gamma) up-regulates the activity of [this protein] (indirect).
  Evidence (PMID 9177217; Homo sapiens, HeLa cell; 2): Transcriptional Activation by the [this protein] Activation Domain Is IFN-_-Inducible in HeLa Cells.
- CIITA (MHC class II transactivator) up-regulates the activity of [this protein] by binding.
  Evidence (PMID 9177217; Homo sapiens, B-lymphocyte; 2): [this protein] can activate transcription only in cooperation with CIITA. [this protein] and CIITA associate to form a complex capable of activating transcription from class II major histocompatibility complex promoters. In this complex, promoter specificity is determined by the DNA binding domain of [this protein] and the general transcription apparatus is recruited by the acidic activation domain of CIITA.

Regulated entity: RFX5
Identifier: P48382
Protein name: DNA-binding protein RFX5